Pyrimidine metabolism in Clostridium luticellarii
Subsystem of Scott2024 - Genome-scale metabolic model of Clostridium luticellarii (BioModels MODEL2411260001), a genome-scale metabolic model of Clostridium luticellarii. It holds 36 reactions and 24 genes.
The model assigns no subsystems; reactions are grouped by the KEGG pathway of their KEGG reaction, so a group may be only a fragment of its pathway.

1. Carbamoyl-phosphate synthase (glutamine-hydrolysing) (CBPS), EC 6.3.5.5
   2 ATP + L-Glutamine + H2O + Bicarbonate → 2 ADP + Carbamoyl phosphate + L-Glutamate + 2 H+ + Phosphate  (cytosol)
   Genes: CLJU_RS02150 and CLJU_RS02155

2. Aspartate carbamoyltransferase (ASPCT), EC 2.1.3.2
   L-Aspartate + Carbamoyl phosphate → N-Carbamoyl-L-aspartate + H+ + Phosphate  (cytosol)
   Genes: CLJU_RS17595

3. Dihydroorotase (DHORTS), EC 3.5.2.3
   (S)-Dihydroorotate + H2O ⇌ N-Carbamoyl-L-aspartate + H+  (cytosol)
   Genes: PRR86061.1

4. Cytidine kinase (GTP) (CYTDK2), EC 2.7.1.48, 2.7.1.213
   Cytidine + GTP → CMP + GDP + H+  (cytosol)
   Genes: CLJU_RS01390

5. Cytidylate kinase (CMP) (CYTK1), EC 2.7.4.25, 2.7.4.14
   ATP + CMP ⇌ ADP + CDP  (cytosol)
   Genes: CLJU_RS10470

6. Nucleoside-diphosphate kinase (ATP:CDP) (NDPK3), EC 2.7.4.6
   ATP + CDP ⇌ ADP + CTP  (cytosol)

7. Nucleoside triphosphate pyrophosphorylase (ctp) (NTPP4), EC 3.6.1.8, 3.6.1.9, 3.6.1.65
   CTP + H2O → CMP + H+ + Diphosphate  (cytosol)
   Genes: CLJU_RS20535

8. Ribonucleoside triphosphate reductase  CTP (RNTR3), EC 1.17.4.2
   CTP + Reduced thioredoxin → DCTP + H2O + Oxidized thioredoxin  (cytosol)
   Genes: CLJU_RS00895

9. Nucleoside-diphosphate kinase (ATP:dCDP) (NDPK7), EC 2.7.4.6
   ATP + DCDP ⇌ ADP + DCTP  (cytosol)

10. Nucleoside triphosphate pyrophosphorylase (dctp) (NTPP3), EC 3.6.1.9, 3.6.1.12, 3.6.1.65
   DCTP + H2O → DCMP + H+ + Diphosphate  (cytosol)
   Genes: CLJU_RS20535

11. Cytidylate kinase (dCMP) (CYTK2), EC 2.7.4.13, 2.7.4.14, 2.7.4.25
   ATP + DCMP ⇌ ADP + DCDP  (cytosol)
   Genes: CLJU_RS10470

12. DCMP deaminase (DCMPDA), EC 3.5.4.12
   DCMP + H2O + H+ → DUMP + Ammonium  (cytosol)
   Genes: CLJU_RS01140

13. Thymidylate synthase (TMDS), EC 2.1.1.45
   DUMP + 5,10-Methylenetetrahydrofolate → 7,8-Dihydrofolate + DTMP  (cytosol)

14. DTMP kinase (DTMPK), EC 2.7.4.13, 2.7.4.12, 2.7.4.9
   ATP + DTMP ⇌ ADP + DTDP  (cytosol)
   Genes: PRR80055.1

15. Nucleoside-diphosphate kinase (ATP:dTDP) (NDPK4), EC 2.7.4.6
   ATP + DTDP ⇌ ADP + DTTP  (cytosol)

16. Uridylate kinase (dUMP) (URIDK2r), EC 2.7.4.13, 2.7.4.4, 2.7.4.9
   ATP + DUMP ⇌ ADP + DUDP  (cytosol)
   Genes: pyrH

17. Nucleoside-diphosphate kinase (ATP:dUDP) (NDPK6), EC 2.7.4.6
   ATP + DUDP ⇌ ADP + DUTP  (cytosol)

18. DUTP diphosphatase (DUTPDP), EC 3.6.1.-, 3.6.1.23, 3.6.1.9
   DUTP + H2O → DUMP + H+ + Diphosphate  (cytosol)
   Genes: CLJU_RS04975

19. Thioredoxin reductase (NADPH) (TRDR), EC 1.8.1.9, 1.6.4.5
   H+ + NADPH + Oxidized thioredoxin → NADP+ + Reduced thioredoxin  (cytosol)
   Genes: PRR85325.1 and PRR85023.1 and PRR86957.1 and PRR86757.1

20. Ribonucleoside-diphosphate reductase (CDP) (RNDR3), EC 1.17.4.1
   CDP + Reduced thioredoxin → DCDP + H2O + Oxidized thioredoxin  (cytosol)
   Genes: CLJU_RS03365

21. Ribonucleoside-diphosphate reductase (UDP) (RNDR4), EC 1.17.4.1
   Reduced thioredoxin + UDP → DUDP + H2O + Oxidized thioredoxin  (cytosol)
   Genes: CLJU_RS03365

22. Ribonucleoside triphosphate reductase  UTP (RNTR4), EC 1.17.4.2
   Reduced thioredoxin + UTP → DUTP + H2O + Oxidized thioredoxin  (cytosol)
   Genes: CLJU_RS00895

23. Cytosine deaminase (CSND), EC 3.5.4.1
   Cytosine + H2O + H+ → Ammonium + Uracil  (cytosol)
   Genes: CLJU_RS09420

24. Deoxyuridine phosphorylase (DURIPP), EC 2.4.2.3, 2.4.2.1, 2.4.2.4, 2.4.2.2
   Deoxyuridine + Phosphate ⇌ 2-Deoxy-D-ribose 1-phosphate + Uracil  (cytosol)
   Genes: CLJU_RS10190

25. Nucleoside-diphosphate kinase (ATP:UDP) (NDPK2), EC 2.7.4.6
   ATP + UDP ⇌ ADP + UTP  (cytosol)

26. Nucleoside triphosphate pyrophosphorylase (utp) (NTPP8), EC 3.6.1.8, 3.6.1.9
   H2O + UTP → H+ + Diphosphate + UMP  (cytosol)
   Genes: CLJU_RS20535

27. UMP kinase (UMPK), EC 2.7.4.4, 2.7.4.22, 2.7.4.14
   ATP + UMP ⇌ ADP + UDP  (cytosol)
   Genes: pyrH

28. CTP synthase (glutamine) (CTPS2), EC 6.3.4.2
   ATP + L-Glutamine + H2O + UTP → ADP + CTP + L-Glutamate + 2 H+ + Phosphate  (cytosol)
   Genes: PRR86222.1

29. CTP synthase  NH3 (CTPS1), EC 6.3.4.2
   ATP + Ammonium + UTP → ADP + CTP + 2 H+ + Phosphate  (cytosol)
   Genes: PRR86222.1

30. Orotidine-5'-phosphate decarboxylase (OMPDC), EC 4.1.1.23
   H+ + Orotidine 5'-phosphate → CO2 + UMP  (cytosol)
   Genes: CLJU_RS17585

31. Orotate phosphoribosyltransferase (ORPT), EC 2.4.2.10
   Orotidine 5'-phosphate + Diphosphate ⇌ Orotate + 5-Phospho-alpha-D-ribose 1-diphosphate  (cytosol)
   Genes: CLJU_RS17570

32. Cytidine deaminase (CYTD), EC 3.5.4.5
   Cytidine + H2O + H+ → Ammonium + Uridine  (cytosol)
   Genes: PRR81892.1 or PRR84905.1

33. Uridine kinase (GTP:Uridine) (URIK2), EC 2.7.1.48
   GTP + Uridine → GDP + H+ + UMP  (cytosol)
   Genes: CLJU_RS01390

34. Uridine kinase (ITP:Uridine) (URIK3), EC 2.7.1.48
   ITP + Uridine → H+ + IDP + UMP  (cytosol)
   Genes: CLJU_RS01390

35. Uridine kinase  ATPUridine (URIK1), EC 2.7.1.48, 2.7.1.213
   ATP + Uridine → ADP + H+ + UMP  (cytosol)
   Genes: CLJU_RS01390

36. Deoxycytidine deaminase (DCYTD), EC 3.5.4.5
   Deoxycytidine + H2O + H+ → Deoxyuridine + Ammonium  (cytosol)
   Genes: PRR81892.1 or PRR84905.1

Genes: CLJU_RS02150, CLJU_RS02155, CLJU_RS01390, CLJU_RS10470, CLJU_RS09420, CLJU_RS10190, CLJU_RS04975, CLJU_RS01140, CLJU_RS20535, CLJU_RS17585, CLJU_RS17570, CLJU_RS03365, CLJU_RS00895, pyrH, PRR86222.1, PRR81892.1, PRR84905.1, PRR86061.1, PRR80055.1, PRR85325.1, PRR85023.1, PRR86957.1, PRR86757.1, CLJU_RS17595